RHEA:42992: nephthenol synthase

Enzyme classification: EC 4.2.3.149, nephthenol synthase
Equation: (2E,6E,10E)-geranylgeranyl diphosphate + H2O = (R)-nephthenol + diphosphate
Left side:
- (2E,6E,10E)-geranylgeranyl diphosphate [2-trans,6-trans,10-trans-geranylgeranyl diphosphate(3−)]: CHEBI:58756; formula C20H33O7P2, charge -3; SMILES CC(C)=CCC/C(C)=C/CC/C(C)=C/CC/C(C)=C/COP(=O)([O-])OP(=O)([O-])[O-]
- H2O [water]: CHEBI:15377; formula H2O, charge 0; SMILES O
Right side:
- (R)-nephthenol: CHEBI:82799; formula C20H34O, charge 0; SMILES C/C1=C\CC/C(C)=C/C[C@H](C(C)(C)O)CC/C(C)=C/CC1
- diphosphate [diphosphate(3−)]: CHEBI:33019; formula HO7P2, charge -3; SMILES O=P([O-])([O-])OP(=O)([O-])O
Reaction SMILES (left to right): CC(C)=CCC/C(C)=C/CC/C(C)=C/CC/C(C)=C/COP(=O)([O-])OP(=O)([O-])[O-].[H]O[H]>>C/C1=C\CC/C(C)=C/C[C@H](C(C)(C)O)CC/C(C)=C/CC1.O=P([O-])([O-])OP(=O)([O-])O
Status: approved, chemically balanced.
Cross-references: MetaCyc RXN-15706; KEGG R10897

Enzymes curated in Swiss-Prot (2 proteins, 1 organisms):
- Streptomyces sp: dtcycA, Diterpene cyclase DtcycA (M1V9Q0; experimental; PMID:23386483); dtcycB, Diterpene cyclase DtcycB (M1VDX3; experimental; PMID:23386483)

Literature: PMID:23386483
